SENP2
Organism: Homo sapiens
Identifier: Q9HC62
Protein name: Sentrin-specific protease 2

Regulation collected from pathway and interaction resources:
- RPS6KA1 (Ribosomal protein S6 kinase alpha-1) inhibits SENP2 [PhosphoSite, SIGNOR, iPTMnet; PMID 25689261]
- Signalling regulators without a cited paper, each acts on SENP2: CHEK1 [PhosphoSite, iPTMnet]
- AR (Androgen receptor) regulates transcription of SENP2 [HTRIdb; PMID 20610535]
- Phosphorylation at Ser344 by CHEK1 [PhosphoSite]
- Phosphorylation at Thr369 by RPS6KA1 [PhosphoSite, SIGNOR; PMID 25689261]
- Binding partners, no direction known: APP [HINT, InnateDB; PMID 21244100, 21832049]; CAMK2A [Cui2007, Wang]; CDK5RAP2 [HPRD, SPIKE; PMID 16169070]; IKBKG [HINT, InnateDB, Lit-BM-17; PMID 20098747, 21777808]; KASH5 [HuRI, IntAct; PMID 25416956, 32296183]; NUP153 [BioGRID, HINT, HPRD; PMID 11896061, 12192048, 26496610]; SUMO1 [DIP, HINT, HPRD, IntAct, Lit-BM-17, SPIKE; PMID 17099700, 12192048, 14673145, 15296745, 11997515, 15896780, 17145710]; SUMO2 [DIP, HINT, IntAct, Lit-BM-17; PMID 17099700, 19394292, 24424631, 25416956]; SUMO3 [DIP, HINT, HPRD, IntAct, Lit-BM-17; PMID 17099700, 12192048, 25944111, 33961781, 11997515, 25416956]

Intercellular roles and location: intracellular